Gibberellin and Gibberellin Precursor Biosynthesis (MetaCyc pathway class)

ModelSEED biochemistry holds 52 reactions in this class.

Broader classes: Diterpenoid Biosynthesis; Plant Hormone Biosynthesis; Hormone Biosynthesis; Terpenoid Biosynthesis; Secondary Metabolite Biosynthesis

Pathways whose reactions all fall in this class (11):
- ent -kaurene biosynthesis II (2 reactions)
- ent-kaurene biosynthesis I (2 reactions)
- GA12 biosynthesis (12 reactions)
- Gibberellin biosynthesis (48 reactions)
- gibberellin biosynthesis I (non C-3, non C-13 hydroxylation) (5 reactions)
- gibberellin biosynthesis II (early C-3 hydroxylation) (6 reactions)
- gibberellin biosynthesis III (early C-13 hydroxylation) (7 reactions)
- gibberellin biosynthesis IV (Gibberella fujikuroi) (27 reactions)
- gibberellin biosynthesis V (3 reactions)
- superpathway of gibberellin biosynthesis (35 reactions)
- superpathway of gibberellin GA12 biosynthesis (14 reactions)